Organism: Pseudomonas aeruginosa PAO1
Location: Cytoplasmic
Specific function: aminoacyl-tRNA editing activity

Gene Ontology
Function: aminoacyl-tRNA editing activity

Protein: hypothetical protein (PA1841)